efrapeptin
Rattus norvegicus, Comparative Toxicogenomics Database, MeSH C012953

Effects on cell and tissue processes:
- efrapeptin results in decreased proton-transporting ATPase activity, rotational mechanism, in Brain, Mitochondria (PMID 10882397)
